MNXR178577: RXN4KF-214.c

Reaction: ent-3beta-hydroxy-cassa-12,15-diene-11-one (MNXM116119) = ent-cassa-12,15-diene-3alpha-ol (MNXM511767)
Not balanced or not checked.

The same reaction in each source database:
- ModelSEED rxn28860 (RXN4KF-214.c): ent-cassa-12,15-diene-3alpha-ol = ent-cassa-12,15-diene-3alpha-ol-11-keto
